trans,trans-2,3,4,5-Tetradehydroacyl-CoA (cpd12566) in ModelSEED biochemistry

formula C26H35N7O17P3RS, charge -4, mass 844.0; SMILES */C=C/C=C/C(=O)SCCNC(=O)CCNC(=O)[C@H](O)C(C)(C)COP(=O)([O-])OP(=O)([O-])OC[C@H]1O[C@@H](n2cnc3c(N)ncnc32)[C@H](O)[C@@H]1OP(=O)([O-])[O-]

Synonyms: a (2E,4E)-dienoyl-CoA; trans,trans-2,3,4,5-tetradehydroacyl-CoA anion; trans,trans-2,3,4,5-tetradehydroacyl-CoA anions; trans,trans-2,3,4,5-tetradehydroacyl-CoA tetraanion; trans,trans-2,3,4,5-tetradehydroacyl-CoA tetraanions

KEGG C04512; ChEBI 85101

Formed in:
- NADP + trans-2-Enoyl-CoA <=> NADPH + H+ + trans,trans-2,3,4,5-Tetradehydroacyl-CoA (rxn06651, EC 1.3.1.34)
- NADP + 3 ADP + trans-2-Enoyl-CoA <=> NADPH + trans,trans-2,3,4,5-Tetradehydroacyl-CoA (rxn31680, EC 1.3.1.34)
- NADP + a 4,5-saturated-(2E)-enoyl-CoA <=> NADPH + H+ + trans,trans-2,3,4,5-Tetradehydroacyl-CoA (rxn48736)
Consumed in:
- NADPH + H+ + trans,trans-2,3,4,5-Tetradehydroacyl-CoA <=> NADP + Trans-2,3-didehydroacyl-CoA (C10) (rxn13908)
- NADPH + H+ + trans,trans-2,3,4,5-Tetradehydroacyl-CoA <=> NADP + a 4,5-saturated-(3E)-enoyl-CoA (rxn52181)